Relations of Homo sapiens ANXA8L1 in Comparative Toxicogenomics Database, through Pathway Commons
This database curates links between chemicals and genes. Its gene-to-gene pairs are inferred by rule, often only because both genes are linked to the same chemical, so the cited papers may not show a direct effect.

ANXA8L1 has its expression controlled by ESR2 [PMID 20404318].
ANXA8L1 is affected by 17beta-estradiol [PMID 20404318]; 2,3,7,8-tetrachlorodibenzodioxine [PMID 23152189]; Delta(9)-tetrahydrocannabinol [PMID 29691375]; S-(1,2-dichlorovinyl)-L-cysteine [PMID 35811015]; aflatoxin B1 [PMID 27153756]; all-trans-retinoic acid [PMID 16140955]; benzo[a]pyrene [PMID 27901495]; benzo[e]pyrene [PMID 30157460]; bis(2-ethylhexyl) phthalate [PMID 31163220]; cytarabine [PMID 21198554]; dinophysistoxin 1 [PMID 28939011]; methapyrilene [PMID 30157460]; paracetamol [PMID 29067470]; pentanal [PMID 26079696]; picoxystrobin [PMID 33512557]; sulforaphane [PMID 31838189]; triclosan [PMID 30510588]; valproic acid [PMID 29154799, 29501571].